ATP:1D-myo-inositol-3,4,5,6-tetrakisphosphate 1-phosphotransferase
KEGG reaction R03479

## Equation
ATP + 1D-myo-Inositol 3,4,5,6-tetrakisphosphate <=> ADP + 1D-myo-Inositol 1,3,4,5,6-pentakisphosphate

## Compounds
ATP (C00002, C10H16N5O13P3)
ADP (C00008, C10H15N5O10P2)
1D-myo-Inositol 1,3,4,5,6-pentakisphosphate (C01284, C6H17O21P5)
1D-myo-Inositol 3,4,5,6-tetrakisphosphate (C04520, C6H16O18P4)

## Substrate-product pairs
ATP / ADP (RC00002)
1D-myo-Inositol 1,3,4,5,6-pentakisphosphate / 1D-myo-Inositol 3,4,5,6-tetrakisphosphate (RC00078)

## Pathways
Inositol phosphate metabolism (map00562)
Metabolic pathways (map01100)

## Enzymes
inositol-tetrakisphosphate 1-kinase (EC 2.7.1.134)

## Orthologs
inositol-1,3,4-trisphosphate 5/6-kinase / inositol-tetrakisphosphate 1-kinase (ITPK1, K00913): human ITPK1; Arabidopsis AT4G08170, AT4G33770, ITPK1

## Cross-references
RHEA: 12455
